Curated chemical-gene interactions, Comparative Toxicogenomics Database
Organism: Papio

The compound results in increased expression of mRNA:
- PAEP (PMID 17339403)

Interactions in context:
- Medroxyprogesterone Acetate promotes the reaction [the compound results in increased expression of PAEP mRNA] (PMID 17339403)

Compound: trichostatin A (MeSH C012589)
